Pathway figure: MiR-27a-3p Targets GLP1R to Regulate Differentiation, Autophagy, and Release of Inflammatory Factors in Pre-Osteoblasts via the AMPK Signaling Pathway
Paper: MiR-27a-3p Targets GLP1R to Regulate Differentiation, Autophagy, and Release of Inflammatory Factors in Pre-Osteoblasts via the AMPK Signaling Pathway. Zhi Zeng, et al. Front Genet. 2021;12:783352. PMC8766720, F6
Possible Homo sapiens genes, matched automatically to the figure's text: GLP1R, RUNX2, ATG5
Possible Mus musculus genes, matched automatically to the figure's text: Glp1r, Runx2, alp, Atg5

Caption: Schematic plot about the action mechanism of miR-27a-3p in osteoporosis MiR-27a-3p downregulated GLP1R to inhibit osteoblast differentiation and autophagy, thus exacerbating osteoporosis.
